Phosphorylation of CD3 and TCR zeta chains

Organism: Homo sapiens
Source: Reactome R-HSA-202427

Prior to T cell receptor (TCR) stimulation, CD4/CD8 associated LCK remains seperated from the TCR and is maintained in an inactive state by the action of CSK. PAG bound CSK phosphorylates the negative regulatory tyrosine of LCK and inactivates the LCK kinase domain (step 1). CSK also inhibits PTPN22 by sequestering it via binding (step 2). Upon TCR stimulation, CSK dissociates from PAG1 (step 3) and PTPN22 (step4) and is unable to inhibit LCK. Furthermore, LCK becomes activated via PTPRC-mediated dephosphorylation of negative regulatory tyrosine residues (step 5). CD4/CD8 binds MHCII receptor in APC and the associated LCK co-localizes with the TCR. LCK is further activated by trans-autophosphorylation on the tyrosine residue on its activation loop (step 6). Active LCK further phosphorylates the tyrosine residues on CD3 chains. The signal-transducing CD3 delta/epsilon/gamma and TCR zeta chains contain a critical signaling motif known as the immunoreceptor tyrosine-based activation motif (ITAM). The two critical tyrosines of each ITAM motif are phosphorylated by LCK (step 7).
References, PMID: 10375551

Parent pathway: TCR signaling

Steps in order:

(1) PTPN22 dissociates from CSK
Inputs: PTPN22:CSK
Outputs: CSK + PTPN22
Takes place in: cytosol
In unstimulated T-lymphocytes, protein tyrosine phosphatase PTPN22 (LYP, PEP) is associated with CSK, which inhibits the catalytic activity of PTPN22. In response to TCR-stimulation, the complex of CSK and PTPN22 dissociates through an unknown mechanism, which allows PTPN22 to be recruited to lipid rafts. The PTPN22 variant PTPN22 R620W, the result of a SNP associated with autoimmune diseases, does not bind to CSK and is constitutively active (Vang et al. 2012).
Where:
  PTPN22:CSK = complex of PTPN22, CSK
References, PMID: 22426112
Leads to: step 6
Leads on, in another pathway, to: PTPN22 dephosphorylates ZAP70 (in Translocation of ZAP-70 to Immunological synapse)

(2) Interaction of Csk with PAG
Inputs: p-Y317-PAG1 [plasma membrane] + CSK [cytosol]
Outputs: Csk:p-PAG [plasma membrane]
Csk is a tyrosine kinase that phosphorylates the negative regulatory C-terminal tyrosine residue Y505 of Lck to maintain Lck in an inactive state. In resting T cells, Csk is targeted to lipid rafts through engagement of its SH2 domain with phosphotyrosine residue pY317 of PAG. PAG is expressed as a tyrosine phosphorylated protein in nonstimulated T-cells. This interaction of Csk and PAG allows activation of Csk and inhibition of Lck. Given that PAG-1 T cell knock out show a weak phenotype, some other protein may substitute in activating Csk.
Where:
  p-Y317-PAG1: with O4'-phospho-L-tyrosine at 317
  Csk:p-PAG = complex of p-Y317-PAG1, CSK
References, PMID: 12938237, 11827988, 10790433
Leads to: step 3

(3) Inactivation of Lck by Csk
Inputs: Antigen-bearing MHC Class II : TCR complex:CD4:Lck [plasma membrane] + ATP [cytosol]
Outputs: Antigen-bearing MHC Class II : TCR complex:CD4:p-Lck(Y505) [plasma membrane] + ADP [cytosol]
Catalysed by: Csk:p-PAG [plasma membrane], protein tyrosine kinase activity (active unit: CSK) (EC 2.7.10.2)
Negative regulators: CD45,CD148 [plasma membrane]
Lck is a member of the Src family tyrosine kinases and these members have the following domains in common: N-terminal Myristoylation site for saturated fatty acid addition, a unique region, a Src-homology 3 (SH3) domain, an SH2 domain, a tyrosine kinase domain (SH1), and a C-terminal negative regulatory domain. Myristoylation engenders Lck with the ability to attach to cellular membranes. This interaction is mediated by both myristic acid and palmitic acid that are bound to the amino terminal glycine and Cys-3 and/or Cys-5.
The unique region of Lck is thought to be involved in the interaction with the cytoplasmic tails of coreceptors CD4 and CD8. The Lck/CD4 interaction require conserved cysteine motifs: a CxCP motif in CD4 and a CxxC motif in the Lck unique domain. The SH3 and SH2 domains of Lck are involved in intramolecular and intermolecular regulation by mediating protein-protein interactions via poly-proline and phosphotyrosine-specific interactions, respectively.
Lck adopts specific conformation that largely dictate its level of activity. The C-ter tail has an autoinhibitory phosphorylation site (tyr 505). When the Y505 is phosphorylated, Lck adopts a closed conformation, where the pY505 residue creates an intramolecular binding motif for the SH2 domain, effectively inactivating the kinase domain. The inactivating phosphorylation on Y505 is carried out by the Src-specific kinase Csk.
Protein tyrosine phosphatase CD45 (PTPRC) and CD148 (PTPRJ) have dual function in TCR signaling. They act both in activation as well as inactivation of Src family kinases (SFKs) which are involved in the initiation of TCR signal transduction (Stepanek et al. 2011). The activator role is to dephosphorylate an inhibitory site tyrosine 505 (Y505) at the C-terminal end of Lck, which is needed to enable Lck to an open conformation and expose the activation loop (A-loop) containing the activating tyrosine 394 (Y394) (Xu et al. 1993. McNeill et al. 2007, Zikherman et al. 2010, Stepanek et al. 2011, Salmond et al. 2009).
Where:
  Antigen-bearing MHC Class II : TCR complex:CD4:Lck = complex of T-cell receptor complex, CD4, LCK, MHC Class II bearing antigen peptide
  T-cell receptor complex = complex of T-cell receptor, 2 CD247-1, CD3 epsilon delta, CD3 epsilon gamma
  T-cell receptor = complex of TCR chain beta, TCR chain alpha
  TCR chain beta = any of TRBC1, TCRB (TRBV7-9), TRBV12-3
  TCR chain alpha = any of TRAC, TCRA (TRAV29DV5), T-cell receptor alpha chain V region PY14 precursor (TRAV8-4), TRAV19
  CD3 epsilon delta = complex of CD3D, CD3E
  CD3 epsilon gamma = complex of CD3G, CD3E
  MHC Class II bearing antigen peptide = complex of MHC class II alpha/beta dimer, MHC class II epitopes
  MHC class II alpha/beta dimer = complex of HLA II beta chain, HLA II alpha chain
  HLA II beta chain = any of HLA-DPB1, HLA-DQB (HLA-DQB1), HLA-DQB2, HLA-DRB4, HLA-DRB5, HLA class II histocompatibility antigen, DRB1-15 beta chain (HLA-DRB1), HLA-DRB3
  HLA II alpha chain = any of HLA-DPA1, HLA-DQA2, HLA-DQA1, HLA-DRA
  Antigen-bearing MHC Class II : TCR complex:CD4:p-Lck(Y505) = complex of T-cell receptor complex, p-Y505-LCK, CD4, MHC Class II bearing antigen peptide
  p-Y505-LCK: with O4'-phospho-L-tyrosine at 505
  CD45,CD148 = any of PTPRC, PTPRJ
References, PMID: 19290918, 15489910, 11827988, 15489916, 20346773, 21543337, 10360179
Leads to: step 4

(4) Dephosphorylation of Lck-pY505 by CD45
Inputs: Antigen-bearing MHC Class II : TCR complex:CD4:p-Lck(Y505) [plasma membrane] + H2O [cytosol]
Outputs: Antigen-bearing MHC Class II : TCR complex:CD4:Lck [plasma membrane] + Pi [cytosol]
Catalysed by: CD45,CD148 [plasma membrane], protein tyrosine phosphatase activity (EC 3.1.3.48)
TCR stimulation induce the transient dephosphorylation of PAG thereby release the Csk from its plasma membrane anchor. The release of Csk from its proximity with Lck may serve to facilitate the activation of Lck.Protein tyrosine phosphtase CD45 (PTPRC) and CD148 (PTPRJ) have dual function in TCR signalling. They act both in activation as well as inactivation of Src family kinases (SFKs) which are involved in the initiation of TCR signal transduction (Stepanek et al. 2011). The activatory role is to dephosphorylate an inhibitory site tyrosine 505 (Y505) at the C-terminal end of Lck, which is needed to enable Lck to an open conformation and expose the activation loop (A-loop) containing the activating tyrosine 394 (Y394) (Xu et al. 1993, McNeill et al. 2007, Zikherman et al. 2010, Stepanek et al. 2011, Salmond et al. 2009).
References, PMID: 19290918, 23580664, 11827988, 20346773, 21543337, 10360179, 2530588
Leads to: step 5

(5) Activation of Lck
Inputs: Antigen-bearing MHC Class II : TCR complex:CD4:Lck [plasma membrane] + ATP [cytosol]
Outputs: ADP [cytosol] + Antigen-bearing MHC Class II :TCR complex:CD4: Lck phosphorylated at Tyr394 [plasma membrane]
Catalysed by: Antigen-bearing MHC Class II : TCR complex:CD4:Lck [plasma membrane], protein tyrosine kinase activity (active unit: LCK) (EC 2.7.10.2)
The binding of CD4/CD8 to non-polymorphic regions of MHC brings Lck in to proximity with TCR subunits phosphorylation. Lck is further phosphorylated to promote the active conformation and to increase their catalytic activity. The C-term domain contain a regulatory activation loop, which is the site of activating Tyr 394 phosphorylation. This tyrosine is auto-phosphorylated to attain an active conformation on TCR stimulation. Now Lck through its kinase activity phosphorylates the ITAMs in TCR zeta and CD3 members.
Where:
  Antigen-bearing MHC Class II :TCR complex:CD4: Lck phosphorylated at Tyr394 = complex of T-cell receptor complex, CD4, p-Y394-LCK, MHC Class II bearing antigen peptide
  p-Y394-LCK: with O4'-phospho-L-tyrosine at 394
References, PMID: 11827988, 15489916
Leads to: step 6, step 7

(6) Inactivation of LCK by LYP
Inputs: Antigen-bearing MHC Class II :TCR complex:CD4: Lck phosphorylated at Tyr394 [plasma membrane] + H2O [cytosol]
Outputs: Antigen-bearing MHC Class II : TCR complex:CD4:Lck [plasma membrane] + Pi [cytosol]
Catalysed by: PTPN22 [cytosol], protein tyrosine phosphatase activity (EC 3.1.3.48)
Protein tyrosine phosphatase PTPN22 (LYP, PEP) (Cohen et al. 1999) dephosphorylates tyrosine residue Y394 of LCK, thus inactivating LCK and down-regulating TCR signaling (Wu et al. 2006, Vang et al. 2012).
References, PMID: 16461343, 10068674, 22426112

(7) Phosphorylation of ITAM motifs in CD3 complexes
Inputs: Antigen-bearing MHC Class II :TCR complex:CD4: Lck phosphorylated at Tyr394 [plasma membrane] + 20 ATP [cytosol]
Outputs: 20 ADP [cytosol] + Antigen-bearing MHC Class II: TCR with phosphorylated ITAMs:CD4 [plasma membrane]
Catalysed by: Antigen-bearing MHC Class II :TCR complex:CD4: Lck phosphorylated at Tyr394 [plasma membrane], protein tyrosine kinase activity (active unit: p-Y394-LCK) (EC 2.7.10.2)
The autophosphorylated, active Lck is now proximally positioned to phosphorylate specific tyrosine residues within ITAMs (immunoreceptor tyrosine-based activation motifs) located within the CD3 and the TCR zeta signaling chains of the TCR. ITAMs consist of evolutionarily conserved amino-acid sequence motifs of D/ExYxxLx(6-8)YxxL. Both the tyrosine residues in the motif are phosphorylated by Lck and the TCR complex include 10 ITAMs with one ITAM in each of the CD3 chains including the three tandem ITAMs in each zeta chains.
Where:
  Antigen-bearing MHC Class II: TCR with phosphorylated ITAMs:CD4 = complex of CD4, p-Y394-LCK, MHC Class II bearing antigen peptide, T-cell receptor complex with phosphorylated ITAMs
  T-cell receptor complex with phosphorylated ITAMs = complex of T-cell receptor, p-6Y-CD247 dimer, CD3 epsilon: CD3 gamma with phosphorylated ITAM, CD3 epsilon: CD3 delta with phosphorylated ITAMs
  p-6Y-CD247 dimer = complex of 2 p-6Y-CD247
  p-6Y-CD247: with O4'-phospho-L-tyrosine at 72, O4'-phospho-L-tyrosine at 83, O4'-phospho-L-tyrosine at 111, O4'-phospho-L-tyrosine at 123, O4'-phospho-L-tyrosine at 142, O4'-phospho-L-tyrosine at 153
  CD3 epsilon: CD3 gamma with phosphorylated ITAM = complex of p-Y188,Y199-CD3E, p-Y160,Y171-CD3G
  p-Y188,Y199-CD3E: with O4'-phospho-L-tyrosine at 188, O4'-phospho-L-tyrosine at 199
  p-Y160,Y171-CD3G: with O4'-phospho-L-tyrosine at 160, O4'-phospho-L-tyrosine at 171
  CD3 epsilon: CD3 delta with phosphorylated ITAMs = complex of p-Y188,Y199-CD3E, p-Y149,Y160-CD3D
  p-Y149,Y160-CD3D: with O4'-phospho-L-tyrosine at 149, O4'-phospho-L-tyrosine at 160
References, PMID: 16364187, 15084594
Leads on, in another pathway, to: Recruitment of ZAP-70 to phosphorylated ITAMs (in Translocation of ZAP-70 to Immunological synapse); Dephosphorylation of CD3-zeta by PD-1 bound phosphatases (in PD-1 signaling)

Participating genes (29): CD247, CD3D, CD3E, CD3G, CD4, CSK, HLA-DPA1, HLA-DPB1, HLA-DQA1, HLA-DQA2, HLA-DQB1, HLA-DQB2, HLA-DRA, HLA-DRB1, HLA-DRB3, HLA-DRB4, HLA-DRB5, LCK, PAG1, PTPN22, PTPRC, PTPRJ, TRAC, TRAV19, TRAV29DV5, TRAV8-4, TRBC1, TRBV12-3, TRBV7-9